Text mining of the figure suggests these Homo sapiens genes: LYST

Caption: Assembled radish unigenes that may be involved in the anthocyanin biosynthesis pathway. The numbers following each gene name indicate the number of transcritome unigenes annotated to those genes. For transcript of FNS and F3’5’H, we used the gray color denoted that these transcripts could not detected in anthocyanin biosynthetic pathway in ‘Hongxin’ radish
Paper: De novo transcriptome sequencing of radish (Raphanus sativus L.) fleshy roots: analysis of major genes involved in the anthocyanin synthesis pathway. Jian Gao, et al. BMC Mol Cell Biol. 2019;20:45. PMC6813128, F7
Pathway figure: Assembled radish unigenes that may be involved in the anthocyanin biosynthesis pathway
